MNXR176589: RXN-13091.c

Reaction: H(+) (MNXM1) + H2O2 (MNXM732620) + 2-carboxy-5-formylfuran (MNXM97412) = O2 (MNXM735438) + 5-hydroxymethyl-2-furoic acid (MNXM83138)
Mass and charge balanced.
Compounds:
- H(+) (MNXM1; mnx:PROTON), H, charge 1, SMILES [H+]
- H2O2 (MNXM732620; chebi:16240), H2O2, charge 0, SMILES [H]OO[H]
- 2-carboxy-5-formylfuran (MNXM97412; chebi:83387), C6H3O4, charge -1, SMILES O=CC1=CC=C(C(=O)[O-])O1
- O2 (MNXM735438; chebi:15379), O2, charge 0, SMILES O=O
- 5-hydroxymethyl-2-furoic acid (MNXM83138; chebi:89118), C6H6O4, charge 0, SMILES O=C(O)C1=CC=C(CO)O1

The same reaction in each source database:
- ModelSEED rxn23376 (RXN-13091.c): O2 + 5-hydroxymethylfurfural-2-furoate = H2O2 + 5-formyl-2-furoate
